Pathway figure: Insulin signaling
Paper: Insulin resistance, metabolic stress, and atherosclerosis. Meghana Pansuria, et al. Front Biosci (Schol Ed). ;4:916-931. PMC3319745, Figure 1

Caption: Insulin signaling. Insulin binds to its receptor causes a conformational change, autophosphorylation of the receptor, and activation of two pathways; The PI3K/Akt pathway leads to IRS tyrosine phosphorylation, which further phosphorylate PI3K subunit p85 and heterodimerization of p85 and p110. Akt activation upon the heterodimerization leads to PIP3 generation, which causes tyrosine phosphorylation/activation of PDK1; leading to serine phosphorylation/activation of Akt (also termed PKB). Activated Akt/PKB causes serine phosphorylation of eNOS/activation, rab-GTPase-activating protein-AS160, and HSL serine phosphorylation, inhibition of glycogen synthase kinase-3, threonine phosphorylation of S6K, and induction in Bcl-x gene expression; leading to NO generation, GLUT4 membrane translocation/glucose uptake, anti-lipolysis, glycogen synthesis, protein synthesis, and reduced-apoptosis. Exercise or insulin sensitizer adiponectin activates AMPK, which causes serine phosphorylation of IRS (at amino acid position 789- a positive regulation), eNOS (a positive regulation), and rab-GTPase-activating protein-AS160 and threonine phosphorylation of TSC1/2 (a negative regulation); leading to PI3K/Akt activation, NO production, glucose uptake, and protein synthesis inhibition. The MAPK cascade leads to activation of Ras signaling, cell proliferation, and inhibits apoptosis. IRS: insulin receptor substrate, PIP2: phosphatidylinositol 4,5-bisphosphate, PIP3: phosphatidylinositol 3,4,5-trisphosphate, PDK1: phosphoinositide-dependent kinase-1, PI3K: phosphatidylinositol 3-kinase, PKB: protein kinase B, eNOS: endothelial nitric oxide synthase, AS160: Akt substrate of 160 kDa, HSL: hormone sensitive lipase, S6K: ribosomal protein S6 kinase, NO: nitric oxide, GLUT4: glucose transporter4, AMP: adenosine monophosphate, ATP: adenosine triphosphate, AMPK: 5′-adenosine monophosphate-activated protein kinase, TSC1/2: tuberous sclerosis protein 1 and 2-tumor suppressor, Shc: sh2 domain-containing alpha-2 collagen-related protein, Grb2: growth factor receptor-bound protein 2, Sos: son of sevenless, MAPK: mitogen-activated protein kinase, MEK: mitogen-activated protein kinase kinase, Erk1/2: extracellular signal-regulated kinase1/2.
